Organism: Mus musculus

Ligands in cell-cell communication lists:
1. Agt (Angiotensinogen): listed by NicheNet v1; predicted
2. Apln (Apelin): listed by NicheNet v1; predicted
3. Ccl19 (C-C motif chemokine 19): listed by NicheNet v1; predicted
4. Ccl20 (C-C motif chemokine 20): listed by NicheNet v1; predicted
5. Ccl21a (C-C motif chemokine 21a): listed by NicheNet v1; predicted
6. Ccl25 (C-C motif chemokine 25): listed by NicheNet v1; predicted
7. Ccl28 (C-C motif chemokine 28): listed by NicheNet v1; predicted
8. Ccl5 (C-C motif chemokine 5): listed by NicheNet v1; predicted
9. Cort (Cortistatin): listed by NicheNet v1; predicted
10. Cxcl1 (Growth-regulated alpha protein): listed by NicheNet v1; predicted
11. Cxcl10 (C-X-C motif chemokine 10): listed by NicheNet v1; predicted
12. Cxcl11 (C-X-C motif chemokine 11): listed by NicheNet v1; predicted
13. Cxcl12 (Stromal cell-derived factor 1): listed by NicheNet v1; predicted
14. Cxcl13 (C-X-C motif chemokine 13): listed by NicheNet v1; predicted
15. Cxcl16 (C-X-C motif chemokine 16): listed by NicheNet v1; predicted
16. Cxcl2 (C-X-C motif chemokine 2): listed by NicheNet v1; predicted
17. Cxcl5 (C-X-C motif chemokine 5): listed by NicheNet v1; predicted
18. Cxcl9 (C-X-C motif chemokine 9): listed by NicheNet v1; predicted
19. Gal (Galanin peptides): listed by NicheNet v1; predicted
20. Gm13306: listed by NicheNet v1; predicted
21. Hc: listed by NicheNet v1; predicted
22. Insl5 (Insulin-like peptide INSL5): listed by NicheNet v1; predicted
23. Npy (Pro-neuropeptide Y): listed by NicheNet v1; predicted
24. Pdyn (Proenkephalin-B): listed by NicheNet v1; predicted
25. Penk (Proenkephalin-A): listed by NicheNet v1; predicted
26. Pf4 (Platelet factor 4): listed by NicheNet v1; predicted
27. Pmch (Pro-MCH): listed by NicheNet v1; predicted
28. Pnoc (Prepronociceptin): listed by NicheNet v1; predicted
29. Pomc (Pro-opiomelanocortin): listed by NicheNet v1; predicted
30. Ppbp: listed by NicheNet v1; predicted
31. Ppy (Pancreatic polypeptide prohormone): listed by NicheNet v1; predicted
32. Pyy (Peptide YY): listed by NicheNet v1; predicted
33. Rln3 (Relaxin-3): listed by NicheNet v1; predicted
34. Saa1 (Serum amyloid A-1 protein): listed by NicheNet v1; predicted
35. Sst (Somatostatin): listed by NicheNet v1; predicted

Receptor: Tas2r121